Text mining of the figure suggests these Homo sapiens genes: CCR9, RPTOR, NFATC3, MTOR, RARG, NFATC1, NFATC2, RARB, NFATC4, RARA, TRERF1, NFAT5

Caption: In Tconv, NFAT and RAR cooperate to upregulate CCR9 and α4β7 independently of mTOR activity. In Treg, mTROC1 activity is required for upregulation of CCR9 and α4β7.
Paper: A novel mTORC1-dependent, Akt-independent pathway differentiates the gut tropism of regulatory and conventional CD4 T cells. Leo C. Chen, et al. J Immunol. ;197(4):1137-1147. PMC4975979, F6
Pathway figure: Novel mTORC1-dependent, Akt-independent pathway differentiates the gut tropism of regulatory and conventional CD4 T cells
